Pathway figure: Long non-coding RNA HNF1A-AS1 induces 5-FU resistance of gastric cancer through miR-30b-5p/EIF5A2 pathway
Paper: Long non-coding RNA HNF1A-AS1 induces 5-FU resistance of gastric cancer through miR-30b-5p/EIF5A2 pathway. Lin Jiang, et al. Transl Oncol. 2022 Apr;18:101351. PMC8802127, F7
Automatic matches of the figure's words to Homo sapiens gene names (unchecked): HNF1A-AS1, EIF5A2, GC

Caption: A schematic model depicting the molecular mechanism of HNF1A-AS1 in 5-FUresistance of GC.
